Caption: Leishmania glycoconjugates and relevant biosynthetic pathway steps. (A) Glycoconjugates. The detailed structures of L. major LPG, GIPLs, and PPGs, including the glycan core, cap, linkages, and anomeric configurations, are reviewed elsewhere (, ). In L. major, “x” refers to linear β-1,3-linked galactose residues that branch off the Gal-Man-P repeating units; these can be terminated in α-1,2-Ara residues in both LPG and PPG, at greatly elevated levels in metacyclic promastigotes. In L. mexicana, the PG side chains consist of mono-β-1,3-glucose residues in LPG and additional sugars in PPGs. (B) Condensed cellular biosynthetic pathway. The steps and/or enzymes responsible for the synthesis of GDP-d-Arap and its presumptive precursor d-Ara are unknown in Leishmania or other organisms. In contrast, the metabolic sequence leading to GDP-Man biosynthesis (Glc→Glc-6-P→Fru-6-P→Man-6-P→Man-1-P→GDP-Man) has been well characterized in Leishmania and other organisms (, ). Both PI-anchored glycans and dolichol phosphate (Dol-P) glycans can participate in the synthesis of GPI-anchored and N-linked glycoproteins (not depicted). In the Golgi apparatus, the PI-glycans can be further elaborated with additional sugars (requiring the provision of their respective nucleotide-sugar donors) forming GIPLs or forming and anchoring PG chains in the assembly of LPG and PPG (reviewed in reference ). The LPG5A/LPG5B dependency of GIPL Galp addition (shown by a dashed line) is considered to be likely given that the functionally similar LPG core Galf transferase LPG1 is localized in the Golgi apparatus (, ).
Paper: Comparisons of Mutants Lacking the Golgi UDP-Galactose or GDP-Mannose Transporters Establish that Phosphoglycans Are Important for Promastigote but Not Amastigote Virulence in Leishmania major  . Althea A. Capul, et al. Infect Immun. 2007 Sep;75(9):4629-4637. PMC1951182, F1
Pathway figure: Leishmania glycoconjugates and relevant biosynthetic pathway steps
